Organism: Homo sapiens

Regulation collected from pathway and interaction resources:
SORBS1 (Sorbin and SH3 domain-containing protein 1) acts on [this gene product] [Adhesome, BioGRID, HINT, HPRD, KEGG, SPIKE, Wang; PMID 10085297, 10592173, 12765336, 17082770, 19116150, 24878663]
SRC (Proto-oncogene tyrosine-protein kinase Src) inhibits [this gene product] [Adhesome, HPRD, PhosphoPoint, PhosphoSite, REACH, RLIMS-P, SIGNOR, Sparser, iPTMnet, phosphoELM; PMID 15229287, 25115937, 28592633, 28684609, 30653966]
ABL1 (Tyrosine-protein kinase ABL1) activates [this gene product] [REACH, RLIMS-P, SIGNOR, Sparser; PMID 24751539, 28553939, 28820336]
PRKCA (Protein kinase C alpha type) activates [this gene product] [Adhesome, HPRD, HPRD-phos, NetworKIN, PhosphoNetworks, PhosphoPoint, PhosphoSite, SIGNOR, SPIKE, Wang, iPTMnet, phosphoELM; PMID 11741957, 17570479]
PTK2 (Focal adhesion kinase 1) acts on [this gene product] [Adhesome, HPRD, MPPI, PhosphoPoint, REACH, Wang; PMID 10545505, 19138410]
CAPN1 (Calpain-1 catalytic subunit) inhibits [this gene product] [Adhesome, Wang; PMID 15236355]
PTPRG (Receptor-type tyrosine-protein phosphatase gamma) inhibits [this gene product] [SIGNOR; PMID 25624455]
Signalling regulators without a cited paper, each inhibits [this gene product]: CAPN2 [Wang]
Signalling regulators without a cited paper, each activates [this gene product]: MRTFA, MYH11, PIP5K1A, PIP5K1B, PRKCD, PRKCE, PRKCQ, PRKD1, SRF [Wang]
Signalling regulators without a cited paper, each acts on [this gene product]: TNS1 [SPIKE, Wang]
AR (Androgen receptor) regulates transcription of [this gene product] [HTRIdb; PMID 20610535]
FOXP3 (Forkhead box protein P3) regulates transcription of [this gene product] [HTRIdb; PMID 20554955]
hsa-miR-663b targets the mRNA of [this gene product] [miRTarBase; PMID 34923985]
Phosphorylation at Tyr100 by SRC [HPRD, KEA, PhosphoSite, REACH, SIGNOR, Sparser; PMID 15229287, 28684609]
Dephosphorylation at Tyr822 by PTPRG [SIGNOR; PMID 25624455]
Phosphorylation at Tyr822 by ABL1 [REACH, RLIMS-P, SIGNOR, Sparser; PMID 24751539, 28553939, 28820336]; PTPRG [SIGNOR; PMID 25624455]
Phosphorylation at Ser1033 by PRKCA [KEA; PMID 11741957]
Phosphorylation at Ser1045 by PRKCA [KEA; PMID 11741957]
Phosphorylation at Tyr1065 by SRC [KEA; PMID 15229287]
Phosphorylation at Ser1101 by PRKCA [HPRD, KEA, SIGNOR, phosphoELM; PMID 11741957]
Phosphorylation at Ser1113 by PRKCA [HPRD, KEA, SIGNOR, phosphoELM; PMID 11741957]
Phosphorylation at Tyr1133 by SRC [HPRD, KEA, PhosphoSite, REACH, RLIMS-P, SIGNOR, Sparser, phosphoELM; PMID 15229287, 25115937, 28592633, 28684609, 30653966]
Binding partners, no direction known: ABI2 [Adhesome, HPRD, SPIKE; PMID 16189514]; ACTA1 [HPRD, Wang; PMID 7816144]; ACTB [Adhesome, KEGG, Wang; PMID 10592173, 6789327, 6802502]; ACTG1 [HINT, SPIKE, Wang; PMID 15163412, 26496610, 16189514]; ACTN1 [Adhesome, Cui2007, HPRD, Wang; PMID 10592173, 15988023]; ACTN4 [HINT, KEGG, Wang; PMID 15988023]; ARPC2 [Adhesome, Wang; PMID 12473693]; BCAR1 [Adhesome, HuRI, Wang; PMID 11577104]; CDH1 [HINT, HPRD, InnateDB; PMID 9405455, 9535896, 17664339]; CORO2B [HPRD, SPIKE; PMID 10224093, 16189514]; CTNNA1 [BioGRID, DIP, HINT, HPRD, KEGG, SPIKE, Wang; PMID 9700171, 23292143, 22493458, 26496610, 35271311, 16189514]; CTNNB1 [HINT, InnateDB, SPIKE; PMID 36950384, 9405455]; EIF4E [HINT, InnateDB, SPIKE; PMID 15163412, 16189514]; FN1 [Lit-BM-17, Wang; PMID 19738201]; INPP5J [Cui2007, Wang]; ITGB1 [Adhesome, Wang; PMID 2116421]; LPXN [Adhesome, HuRI; PMID 21516116]; PIKFYVE [KEGG, Wang]; PIP5K1C [KEGG, Wang]; PKD1 [Adhesome, HPRD, Wang; PMID 11113628]; PRPF40A [HPRD, SPIKE; PMID 15231748, 16713569]; PSME1 [HPRD, SPIKE; PMID 16169070]; PXN [Adhesome, Cui2007, HINT, HPRD, KEGG, NetPath, SPIKE, Wang; PMID 10330411, 11304546, 7525621, 7534286, 8922390, 9054445, 7566975]; RAVER1 [Adhesome, DIP, HINT, HPRD, IntAct, Lit-BM-17, Wang; PMID 11724819, 19523901, 22709580]; SELE [HPRD, InnateDB; PMID 8609175]; SORBS2 [Adhesome, HPRD; PMID 10521485, 20886612]; SORBS3 [Adhesome, HuRI, Wang; PMID 16831423, 9885244]; SYNM [Adhesome, Wang; PMID 11418616]; TGFB1I1 [Adhesome, Wang; PMID 9858471]; TLN1 [Adhesome, BioGRID, CA1, Cui2007, HINT, HPRD, KEGG, Wang; PMID 10497223, 10592173, 2512301, 6425696, 26923917, 15070891, 15163412, 18056416, 22334306, 26496610, 35271311, 15988023]
Binding partners, no direction known: TRIP6 [Adhesome, HPRD, SPIKE; PMID 16189514, 21516116, 16713569]; VASP [Adhesome, ELM, HPRD, SPIKE, Wang; PMID 10882740, 8836115, 8980130, 10338211, 11911879, 9312002, 16189514]

Intercellular roles and location: adherens junction, ecm, extracellular, intracellular, intracellular intercellular related, ligand, plasma membrane, transmembrane, transmembrane predicted
NetPath pathways: Epidermal growth factor receptor (EGFR); Gastrin; Interleukin-3 (IL-3)

Target: VCL
Identifier: P18206
Protein name: Vinculin